Pathway figure: TRPV1-centered signaling networks through which capsaicin exerts pleiotropic biological effects
Paper: Capsaicin for cardiometabolic syndrome: multitarget mechanisms and therapeutic potential. Jinyuan Lin, et al. Front Nutr. 2026 Jan 30;13(NA). PMC12900666, F2
Text mining of the figure suggests these Homo sapiens genes: SIRT1, PRDM16, TRPV1, KEAP1, IRS1, FASN, TNF, CAT

Caption: TRPV1-centered signaling networks through which capsaicin exerts pleiotropic biological effects. Dietary capsaicin binds to and activates TRPV1 channels on the cell membranes, leading to Ca2+ influx and engagement of multiple interconnected signaling modules: (i) metabolic regulation hub (AMPK/SIRT1/PGC-1α axis): Ca2+-sensitive kinases such as CaMKKβ/LKB1 activate AMPK, which in turn increases SIRT1 activity and upregulates the PRDM16/PGC-1α program. This axis promotes UCP1 expression and mitochondrial biogenesis, while AMPK concomitantly inhibits lipogenesis by suppressing SREBP-1c and its downstream enzymes ACC and FASN. (ii) Inflammatory signaling hub (NF-κB inhibition): capsaicin dampens IKKβ activity and NF-κB activation, thereby reducing the production of pro-inflammatory cytokines TNF-α, IL-1β, and IL-6. (iii) Antioxidant defense hub (Nrf2/ARE activation): disruption of the Keap1/Nrf2 complex allows Nrf2 nuclear translocation and transcriptional activation via antioxidant response element (ARE), leading to increased expression of antioxidant enzymes such as SOD, GPx, and CAT, limiting ROS accumulation. (iv) Insulin signaling hub: capsaicin improves insulin signaling by preserving insulin-receptor–IRS-1–PI3K–Akt signaling, facilitating GLUT4 translocation in insulin-sensitive tissues and supporting β-cell function via PDX-1. The integrated outcome of these pathways, summarized at the bottom, is a coordinated anti-inflammatory and antioxidant response, prevention of inhibitory phosphorylation within the insulin pathway, and enhanced insulin sensitivity, collectively contributing to improved metabolic and cardiometabolic homeostasis
